5-(5-amino-3-(4-fluorophenyl)pyrazin-2-yl)-1-isopropylprydine-2(1H)-one
Homo sapiens, Comparative Toxicogenomics Database, MeSH C524699

Interactions in context:
- 5-(5-amino-3-(4-fluorophenyl)pyrazin-2-yl)-1-isopropylprydine-2(1H)-one binds to and results in decreased activity of ADORA1 protein (PMID 17684118)
- 5-(5-amino-3-(4-fluorophenyl)pyrazin-2-yl)-1-isopropylprydine-2(1H)-one binds to and results in decreased activity of ADORA2A protein (PMID 17684118)
